ARSD: pathway-derived functional interactions
Reactome functional interaction network. Organism: Homo sapiens.

- ARSD is functionally linked, without direction, to [catalysis, inhibition] SUMF1.
- ARSD is inhibited by (-) [inhibition] SUMF2.